Caption: Supraspinal mechanisms of capsaicin-induced analgesia. Subdermal injection of capsaicin produces analgesia by modulating dopaminergic pathway in the NAc (1) [], opioid pathway in the hippocampus (2) [], and GABAergic activity in the RVM (3) [,]. In addition, vlPAG injection of capsaicin activates endocannabinoid pathway (4) [], and dPAG by modulating glutamate signaling pathway (5) []. Intrathecal injection of capsaicin depletes substance P and also produces analgesia (6) [,,]. DRG: dorsal root ganglion; NAc: nucleus accumbens; Hyp: hippocampus; RVM: rostral ventromedial medulla; PAG: periaqueductal gray; vlPAG: ventrolateral periaqueductal gray; dPAG: dorsal periaqueductal gray;
Paper: Capsaicin: Current Understanding of Its Mechanisms and Therapy of Pain and Other Pre-Clinical and Clinical Uses. Victor Fattori, et al. Molecules. 2016 Jul;21(7):844. PMC6273101, F4
Pathway figure: Supraspinal mechanisms of capsaicin-induced analgesia
